Text mining of the figure suggests these Homo sapiens genes: FH, MTR, HBD, AACS, MME

Caption: Hypothesized carbon metabolism at the cathode including the carbon fixation pathways of reductive acetyl-CoA pathway in Archaeoglobales and methanogens, reverse TCA cycle in Aquificales, and acetate and formate metabolism in Thermococcales, entering anabolic as well as catabolic processes including the use of different electron acceptors in respiration. Compounds yielded in our experiments are highlighted in red. Yellow labels represent the enzymes or equivalent enzymes involved in the pathways retrieved in the genome of the strains or close relative if not available and marked by a colored square if present for each strain (dark blue = GA, orange = FP, green = AF, yellow = TO, light blue = MT, and red = Apy). The grey labels represent enzymes not retrieved in the literature for those strains, suggesting an alternative pathway. For correspondence to complete name, please refer to .
Paper: Screening for Hyperthermophilic Electrotrophs for the Microbial Electrosynthesis of Organic Compounds. Rabja Maria Popall, et al. Microorganisms. 2022 Nov;10(11):2249. PMC9696306, F6
Pathway figure: Screening for Hyperthermophilic Electrotrophs for the Microbial Electrosynthesis of Organic Compounds
